Relations of Homo sapiens MIR4514 in Comparative Toxicogenomics Database, through Pathway Commons

MIR4514 is affected by bisphenol A [PMID 31601247]; fulvestrant [PMID 31601247]; herbicide [PMID 28711546]; sodium arsenite [PMID 28972549].